DPP3: pathway-derived functional interactions
Reactome functional interaction network. Organism: Homo sapiens.

- DPP3 inhibits (-) [inhibition] NFE2L2.
- DPP3 is functionally linked, without direction, to [same reaction] AMER1, BRCA1, CDKN1A, CUL3, KEAP1, PALB2, RBX1, SQSTM1.